a 1-acyl-3-O-(beta-D-galactosyl)-sn-glycerol + H2O = 3-beta-D-galactosyl-sn-glycerol + a fatty acid + H(+)
Rhea reaction RHEA:78099

Participants:
- a 1-acyl-3-O-(beta-D-galactosyl)-sn-glycerol [1-acyl-3-O-(β-D-galactosyl)-sn-glycerol]: CHEBI:228229; formula C10H17O9R, charge 0; SMILES [1*]C(=O)OC[C@@H](O)CO[C@@H]1O[C@H](CO)[C@H](O)[C@H](O)[C@H]1O
- H2O [water]: CHEBI:15377; formula H2O, charge 0; SMILES O
- 3-beta-D-galactosyl-sn-glycerol [3-O-β-D-galactopyranosyl-sn-glycerol]: CHEBI:15754; formula C9H18O8, charge 0; SMILES OC[C@@H](O)CO[C@@H]1O[C@H](CO)[C@H](O)[C@H](O)[C@H]1O
- a fatty acid [fatty acid anion]: CHEBI:28868; formula CO2R, charge -1; SMILES *C(=O)[O-]
- H(+) [hydron]: CHEBI:15378; formula H, charge 1; SMILES [H+]
Reaction SMILES (left to right): [1*]C(=O)OC[C@@H](O)CO[C@@H]1O[C@H](CO)[C@H](O)[C@H](O)[C@H]1O.[H]O[H]>>OC[C@@H](O)CO[C@@H]1O[C@H](CO)[C@H](O)[C@H](O)[C@H]1O.*C(=O)[O-].[H+]
Status: preliminary, chemically balanced.
Specific form of: an acyl-3-O-(beta-D-galactosyl)-sn-glycerol + H2O = 3-beta-D-galactosyl-sn-glycerol + a fatty acid + H(+) (RHEA:57088)
